Reaction: 1-5,8,11,14,17-eicosapentaenoyl-2-9,12,15-octadecatrienoyl-sn-glycerol-3-phosphate (MNXM1093578) + choline (MNXM90) = Phosphatidylcholine(20:5(5Z,8Z,11Z,14Z,17Z)/18:3(9Z,12Z,15Z)) (MNXM1093800) + H2O (WATER)
Not balanced or not checked.

The same reaction in each source database:
- BiGG: Choline C5H14NO + H+ + 1-5,8,11,14,17-eicosapentaenoyl-2-9,12,15-octadecatrienoyl-sn-glycerol-3-phosphate = H2O H2O + Phosphatidylcholine(20:5(5Z,8Z,11Z,14Z,17Z)/18:3(9Z,12Z,15Z))

Names: Phospholipase D (20:5(5Z,8Z,11Z,14Z,17Z)/18:3(9Z,12Z,15Z)) (phosphatidylcholine)

Source identifiers: BiGG PLDPC_EPA_ALNA_c
MetaNetX MNXR162103
